Complex: Oxytocin receptor
Organism: Homo sapiens
Source: CORUM
Cell line: COS-7 cells
Purification: bioluminescence resonance energy transfer; coimmunoprecipitation
Reference: PMID 15089977
Oxytocin/vasopressin receptors constitute a subgroup within the family of G-protein-coupled receptors, and include the oxytocin receptor, and the vasopressin receptor subtypes V1a, V1band V2. With the exception of the V2 receptor, which activates adenylyl cyclase in response to agonist binding, the remaining members of this group are able to activate phospholipase C. The oxytocin receptor can couple functionally to both Gq/11 and Gi proteins. Oxytocin-receptor activation triggers multiple molecular events, including an increase in intracellular free calcium concentration, activation of mitogen-activated protein (MAP) kinase, protein kinase C and myosin light-chain kinase, and synthesis of prostaglandin E2. The oxytocin receptor forms oligomers that exist at the cell surface. Oxytocin receptor oligomers were detected independent of ligand addition, indicating that oxytocin receptor oligomerization can occur in the absence of agonist. However, addition of agonist led to a rapid and significant decrease in the amount of detectable surface oligomer complexes recovered by coimmunoprecipitation (PMID: 15089977). Oxytocin receptors, principally expressed in the uterine tissue and in the mammary gland activate myometrial cells contraction during parturition and milk ejection during lactation (PMID: 19896898).
Synonyms: OXTR homodimer
Functions: prostaglandin biosynthetic process; G protein-coupled receptor signaling pathway; phospholipase C-activating G protein-coupled receptor signaling pathway; lactation; regulation of MAP kinase activity; calcium ion homeostasis; uterine smooth muscle contraction; protein kinase C signaling
Drugs: Oxytocin is an oxytocin receptor agonist. Carbetocin is an oxytocin receptor agonist with high stability and a long duration of action. Barusiban is a highly selective oxytocin receptor antagonist. Atosiban is a combined vasopressin V1A/oxytocin receptor antagonist (PMID: 15740719).

Subunits (1):
- OXTR (oxytocin receptor): Oxytocin receptor; 2 copies
